# class a rhodopsin peptide neurotensin
Organism: Homo sapiens
Source: GPCRdb, functional category of intercellular communication
Parent category: receptor

Members (2):
1. NTSR1, NTSR2